ARHGEF40: innate immunity interactions
Curated in InnateDB. Organism: Homo sapiens.

APP physically associates with ARHGEF40 (physical association). protein array, PMID 21832049